2-oxobutanoate degradation II

Source: MetaCyc pathway diagram

Processes:
1. 2-oxobutanoate + 2 an oxidized ferredoxin [iron-sulfur] cluster + coenzyme A => H+ + CO2 + propanoyl-CoA + 2 a reduced ferredoxin [iron-sulfur] cluster
   catalysed by: α-ketobutyrate synthase (α-ketobutyrate synthase β subunit, α-ketobutyrate synthase α subunit); OFOR (2-oxoacid:ferredoxin oxidoreductase α subunit, 2-oxoacid:ferredoxin oxidoreductase β subunit)
2. H2O + propanoyl-CoA => H+ + propanoate + coenzyme A
   catalysed by: acyl-CoA hydrolase (short chain) (needs or is activated by Mg2+ [mitochondrial matrix], Ca2+ [mitochondrial matrix], chloride [mitochondrial matrix], ADP [mitochondrial matrix]) (inhibited by NADH [mitochondrial matrix])

Identifier: 2OXOBUTYRATECAT-PWY
